Impaired, Spermatogenesis leads to Decreased, Viable Offspring
Key event relationship 2937, AOP-Wiki
Upstream event: Impaired, Spermatogenesis
Downstream event: Decreased, Viable Offspring

Taxa (evidence): teleost fish (high), Murinae gen. sp. (high)
Life stages: Adult, reproductively mature (high)
Sex: Male (high)

Part of:
- PPARalpha Agonism Leading to Decreased Viable Offspring via Decreased 11-Ketotestosterone (AOP 323)
- Essential element imbalance leads to reproductive failure via oxidative stress (AOP 521)

Description:
Spermatogenesis is a multiphase process of cellular transformation that produces mature male gametes known as sperm for sexual reproduction. The process of spermatogenesis can be broken down into 3 phases: the mitotic proliferation of spermatogonia, meiosis, and post meiotic differentiation (spermiogenesis) (Boulanger et al., 2015). Male fertility is dependent on the quantity as well as the proper cellular morphology of the sperm formed in the testes. The fusion of sperm and oocytes is the key step for the beginning of life known as fertilization. Oocyte fertilization and the production of viable offspring from sexual reproduction are dependent on spermatogenesis and sufficient quantity and quality of sperm. When the impairment of spermatogenesis occurs, it can result in impaired reproduction with a decrease in viable offspring.

Evidence collection:
The majority of papers used in evidence supporting the key event relationship were found through AbstractSifter, a Microsoft Excel-based application that extracts papers from PubMed. AbstractSifter ranks abstracts based on their relevance through key search and filter terms. An initial set of papers was identified through Google Scholar with search terms “Impaired spermatogenesis male infertility” and “Impaired spermatogenesis male infertility in fish”; these papers helped identify search and filter terms used in Abstract Sifter. In AbstractSifter, searches were done to curate a subset of 40 papers using search terms “spermatogenesis AND fish” and “spermatogenesis AND zebrafish”. This initial set of papers was filtered with the terms “male, infertility, and reduced”, “male, infertility, and impaired”, and “male and infertil”. The first 2 filter set of words were used for the spermatogenesis and fish search which yielded 9 and 11 papers respectively. The last set of filter terms was used for the spermatogenesis and zebrafish search which yielded a respective 25 papers. Additional sources used towards the weight of evidence were provided through expert knowledge and found through sources in papers initially curated in the AbstractSifter search.

Weight of evidence:
Table 1A - Concordance table [authors A-N] (full table as PDF)
Species | Experimental design | Evidence of Impaired Spermatogenesis (IS) | Evidence of Viable Offspring, Decreased (VOD) | IS observed? | VOD observed? | Citation | Notes
Zebrafish (Danio rerio) | Two generation exposure to 1nM BPA | Significant decrease in sperm density of F1 and F2 males compared to control Decreased sperm quality as measured by motility, velocity, ATP content and lipid peroxidation in F1 and F2 males | Delayed hatching at 48hpf and increased malformation and mortality were observed in the offspring from BPA- exposed F2; paternal-specific resulting from BPA-exposed males No significant difference in egg production and fertilization of F1 and F2 females | Yes | No: F1 and F2 Yes: offspring of F2 | Chen et al., 2015 | Female-biased sex ratio observed in both F1 and F2 adults
Tilapia (Oreochromis niloticus) | CRISPR/Cas9 mediated mutation of eEF1A1b; F1 sampled at 90, 120, 150 and 180 days after hatch | Significant downregulation of key genes involving spermatogenesis Spermatogenesis arrested; reduced number of spermatogonia and spermatocytes Altered morphology Delayed spermatogenesis Reduced motility | Reduced in vitro fertilization rate (5% vs 80% in WT) due to abnormal spermiogenesis | Yes | Yes | Chen et al., 2017 | eEF1A1b - elongation factor
Zebrafish (Danio rerio) | Adult males exposed to two concentrations of bis-(2-ethylexhyl) phthalate (DEHP; 0.2 or 20 μg/L) for three weeks; 25 ng ethynylestradiol positive control | Areas of spermatogonial and spermatid cysts were larger in fish exposed to 20 μg/L DEHP compared with controls Testicular area of spermatocyte cysts was lower in males exposed to 0.2 μg/L DEHP Testicular area occupied by spermatocytes was reduced in fish exposed to DEHP compared to controls, with a concomitant increase in the area occupied by spermatogonia | Significant decrease in embryo production (up to 90%) observed in males treated with DEHP (0.2 and 20 μg/L) Hatch rate of embryos significantly lower in DEHP-exposed males | Yes | Yes | Corradetti et al., 2013 | Reproductive performance evaluated with untreated females in clean water
Zebrafish (Danio rerio) | Targeted genetic disruption of tdrd12 through TALEN techniques | Reduced expression of germ cell markers vasa, dnd, piwil1 and amh in mutants Deformed and apoptotic spermatogonia at 35 dpf found in mutants Lack of spermatozoa at adult stage | Infertile under standard breeding despite being able to induce female egg laying (0% fertilization) | Yes | Yes | Dai et al., 2017 | Tudor domain-related proteins (Tdrds) have been demonstrated to be involved in spermatogenesis and Piwi-interacting RNA (piRNA) pathway
Zebrafish (Danio rerio) | Fish were exposed from 2 to 60 days post-hatch (dph) to nonylphenol (NP; 10, 30, or 100 μg/L nominal) or ethinylestradiol (EE2; 1, 10, or 100 ng/l nominal); reared until adulthood (120 dph) for breeding studies | Majority of fish exposed to 10 ng/l EE lacked differentiated gonadal tissue (undeveloped gonads) at 60 dph One fish at NP-30 μg/l and two fish at NP-100 μg/l were observed to have ovatestes at 60 dph | Zebrafish exposed to 10 ng/l of EE exhibited a significant reduction in the percent of viable eggs (clear vs opaque) Significant decrease in hatch and swim-up success observed with EE2 and 100 μg NP/L | Yes | Yes | Hill and Janz, 2003 | Due to high mortality in the 100 ng/l EE group, insufficient fish were available for analyses
Roach (Rutilus rutilus) | Mature adult roach collected from both reference and river (effluent contaminated) sites during two consecutive spawning seasons; artificially induced to spawn in laboratory | Volume of milt released from spermiating male fish significantly lower in the intersex fish than in the reference males Most fish that did not spermiate had testes that were clearly immature | Fertilization rate significantly reduced when sperm from intersex males used to fertilize eggs collected from females Both proportion of fertilized embryos reaching eyed stage and hatching success decreased with increased feminization | Yes | Yes | Jobling et al., 2002 | Embryo viability was determined after 24 h (fertilization success), at eyed stage and at swim-up stage (hatching success)
Japanese medaka (Oryzias latipes) | Adult medaka exposed for 21 days to 29.3, 55.7, 116, 227, and 463 ng/L 17β-estradiol (E2) | In males exposed to 463 ng/l, a few oocytes were observed in testis, and testicular tissue almost completely replaced by connective tissue Accompanied by presence of macroscopic atrophy and degenerated spermatozoa and spermatocytes suggest a lack of spermatogenesis | Total number of egg spawned and fertility significantly reduced at 463 ng/l E2 compared to the control | Yes | Yes | Kang et al., 2002 |
Zebrafish (Danio rerio) | Founder fish with originally mlh1 mutation was crossed out twice to WT fish of the TL line from which the founder was generated | Significant decrease in weight of spermatids and spermatozoa); some spermatozoa were visible in testes of all mutant fish Increased number and proportion of spermatogenic stages prior to spermatids compared to WT Increase in apoptotic cells | Reduced fertilization rates under standard breeding conditions (0.4%) Eggs fertilized from mutant sperm were malformed and and aneuploid | Yes | Yes | Leal et al., 2008 | Mlh1 is a member of DNA mismatch repair machinery and essential for stabilization of crossovers during first meiotic division
Zebrafish (Danio rerio) | 3-month-old male fish exposed to 10 ug/L of DEHP for 3 months | No effect | No effect | No | No | Ma et al., 2018 | Semi-static exposure; half water renewed daily and whole water renewed weekly; exposed males mated with WT females
3-month-old male fish exposed to 30 ug/L of DEHP for 3 months | No effect | Concentration-dependent decrease in fertilization rate | No | No
3-month-old male fish exposed to 100 ug/L of DEHP for 3 months | Percent of spermatocytes increased significantly by 27.4% Significant decrease of 32.2% in spermatids | Significant decrease in fertilization rate by 22% compared to the control | Yes | Yes
Zebrafish (Danio rerio) | Multi-generational study to 0.5, 5 and 50 ng/L ethynylestradiol (EE2) or 5 ng/L 17β-estradiol (E2) | None of the F1 males exposed to 5 ng/L EE2 had normal testes; 43% had gonads not fully differentiated | Time-related decrease in egg production and egg viability 14 hpf in F0 generation at 50 ng/L EE2 and no survival of F1 100 hpf; no eggs produced after 10 d exposure Exposure to 5 ng/L EE2 in the F1 caused a 56% reduction in fecundity and no survival past 14 hpf Proportion of nonviable eggs significantly higher for all treatments compared to control | Yes | Yes | Nash et al., 2004 |

Biological plausibility:
Spermatogenesis is one of the most conserved biological processes from Drosophila to humans (Wu et al., 2016). The process itself is well understood and gametes produced from spermatogenesis are required for sexual reproduction.

Empirical evidence:
Dose concordance
- When exposed to 50 mg DEHP kg-1 via intraperitoneal injection for 10 days, zebrafish experienced a reduction in the proportion of spermatozoa present compared to the control group. However, at this exposure concentration there was no effect on evidence for decrease in viable offspring. Whereas when exposed to 5000 mg of DEHP kg-1, there was a significantly lower proportion of spermatozoa and a significant decrease in fertilization success (Uren-Webster et al., 2010).
- When exposed to DEHP for 3 months, zebrafish had a significant decrease in spermatids and increase in spermatocytes at the highest exposure concentration (100 ug/L) and no effect at the lowest exposure concentration (10 ug/L) (Ma et al. 2018)
Table 1B - Concordance table [authors O-Z] (full table as PDF)
Species | Experimental design | Evidence of Impaired Spermatogenesis (IS) | Evidence of Viable Offspring, Decreased (VOD) | IS observed? | VOD observed? | Citation | Notes
Zebrafish (Danio rerio) | Targeted genetic disruption of fdx1b using a TALEN approach | Reduced sperm count compared to control (p=0.0097%) Promale sox9a downregulated Spermatogenic genes igf3 and insl3 downregulated | Infertile under standard breeding despite being able to cause spawning of eggs (0% fertilization) | Yes | Yes | Oakes et al., 2019 | fdx1b is an electron- providing cofactor for steroidogenic cytochrome P450
Zebrafish (Danio rerio) | ENU mutagenesis screen to find mutations that lead to defects in gonadogenesis 3 mutants focused on (its, isa, imo) | Post meiotic germ cells absent at 3 months age (found aberrant germ cells instead) Only spermatogonia and primary spermatocytes were present; no spermatids or sperm observed | Decreased fertilization rates in cells from mutant testes (<2% vs 41.9-65.8 in WT) Only 1 mutant embryo survived at 1 dpf compared to nearly 100% in WT | Yes | Yes | Saito et al., 2011 | ENU= N‐ethyl‐N‐nitrosourea
Zebrafish (Danio rerio) | hsf5 mutants obtained by CRISPR/Cas9 technology targeting exon2 | Loss of spermatozoa along with increase in primary spermatocytes compared to WT Decrease in sperm count and sperm motility Altered morphology (microtubule arrangement, flagellar axoneme, sperm heads) | No viable offspring when mutants were crossed with any types of females Lethality of embryos via in vitro fertilization with WT females (before 1 dpf) | Yes | Yes | Saju et al., 2018 | Heat shock protein 5
Medaka (Oryzias latipes) | Mature fish exposed to 32.6, 63.9, 116, 261, and 488 ng ethinylestradiol (EE2)/L for 21 d under ﬂow-through conditions | Testicular tissue composed of abnormally developed connective tissue, with only a few sper-matozoa and spermatocytes compared to control | Significant decrease in fecundity observed at 448 ng/L | Yes | Yes | Seki et al., 2002 |
Zebrafish (Danio rerio) | ar mutant line generated using TALENs | Upregulation of amh and gsdf Downregulation igf3 Reduced number of sperm Reduction in number of germ cells observed in AR mutant fish Increased proportion of pre-spermatids sperm cells Small amount of mature spermatozoon still present in mutants | Reduced in vitro fertilization rate ≤ 20% with WT female | Yes | Yes | Tang et al., 2018 | Androgen receptor
Mice | mPCI deficient mice | Morphologically abnormal sperm (lacked tails and were degenerated) Reduced motility (12.5%) compared to control (51.5%) Apoptotic spermatocytes likely due to destruction of Sertoli cells | Reduced in vivo fertilization rate (0.5%) vs control (94%) with WT females | Yes | Yes | Uhrin et al., 2000 | PCI - present in seminal plasma; inhibitor of activated protein C and a variety of proteases
Zebrafish (Danio rerio) | Adult males exposed to 0.5 mg DEHP kg-1 (body weight) for 10 days via intraperitoneal injection | No effect | No effect | No | No | Uren-Webster et al., 2010 | DEHP is phthalate which is a plasticizer in many mass-produced products
Adult males exposed to 50 mg DEHP kg-1 for 10 days via intraperitoneal injection | Significantly lower proportion of spermatozoa and a significantly greater proportion of spermatocytes | No effect | Yes | No
Adult males exposed to 5000 mg DEHP kg-1 for 10 days via intraperitoneal injection | Significantly lower proportion of spermatozoa and a significantly greater proportion of spermatocytes | Significant decrease in fertilization success of males, especially during the second 5-day period of exposure | Yes | Yes
Mice (C57BL/6) | BRD7-deficient mice | Irregular head shape Deformed acrosome Post-meiotic development of elongating spermatids disrupted Abnormal morphology and degeneration of spermatids Increased proportion of abnormal spermatids Downregulation of various spermatogenic markers | WT female mice coupled with homozygous mutant males did not produce any pups | Yes | Yes | Wang et al., 2016 | BRD7 is a bromodomain gene that inhibits cell growth and cell cycle progression and is a co-factor for p53 BRD7 has high expression in mice testes
Zebrafish (Danio rerio) | mettl3 mutant fish generated using TALENs | Significantly increased proportions of spermatogonia (24.4% vs 7.5% in WT) and spermatocytes (56.1% vs 26.7% in WT) Significantly decreased proportion of spermatozoa (10.4% vs 50.1% in WT) Very little or no mature sperm Sperm motility significantly reduced (average path velocity, curvilinear velocity, and straight-line velocity) | Decreased fertilization rate (48.8.% vs 91.4% in WT) 8.1% of mutant male x WT female spawned successfully vs 94.4% in WT | Yes | Yes | Xia et al., 2018 | MEttl3 - multicomponent methyltransferase complex
Zebrafish (Danio rerio) | CRISPR/Cas9 gene targeting of E2f5 | Reduced number of spermatozoa compared to WT Increased % of spermatocytes at leptotene and zygotene stages compared to WT Suggests arrest of spermatogenesis at zygotene stage; later stages rarely observed Increased germ cell apoptosis | Decreased fertilization rates (3% vs 94% in WT) under standard breeding conditions | Yes | Yes | Xie et al., 2020 | E2f5 is a transcriptional repressor during cell-cycle progression
Marine medaka (Oryzias melastigma) | 0.1 mg/L of DEHP for 6 months from larval stage | Contained mostly spermatocytes (Sp) and spermatids (Sd) with few spermatozoa especially in this treatment | Significant decrease in fecundity compared to control (21.78 vs 29.89 eggs/f/d) Significant decrease in fertilization success (84.12 vs 94.21%) | Yes | Yes | Ye et al., 2014 | DEHP - phthalate MEHP - active metabolite of DEHP; fertilization success defined as proportion of fertilized eggs
0.5 mg/L of DEHP for 6 months from larval stage | Contained mostly Sp and Sd with few spermatozoa | Significant decrease in fecundity compared to control (20.44 vs 29.89 eggs/f/d) Significant decrease in fertilization success (81.61 vs 94.21%) | Yes | Yes
0.1 mg/L of MEHP for 6 months from larval stage | Contained mostly Sp and Sd with few spermatozoa | Significant decrease in fertilization success vs control (87.46% vs 94.21%) | Yes | Yes
0.5 mg/L of MEHP for 6 months from larval stage | Contained mostly Sp and Sd with few spermatozoa | Significant decrease in fertilization success vs control (82.16% vs 94.21%) | Yes | Yes

Uncertainties and inconsistencies:
-
- When exposed to 10 and 100 ng/L of EE2 for 62 days leading to spawning, rainbow trout exhibited an increase in sperm density, concentration, and spermatocrit and decrease in GSI but overall there were no significant changes to spermatogenesis. Despite this, there was a decrease in viability of embryos (Schultz et al., 2003).
- Two-generation zebrafish study with 1 nM bisphenol A (BPA) showed a significant decrease in sperm density along with decreased sperm quality, however, no significant different in egg fertilization (Chen et al., 2015).
- There are multiple other factors involved in producing viable offspring, including but not limited to oocyte maturation and ovulation, development including successful organogenesis, and adequate nutrition.

Response-response relationship:
Empirical response-response data is very limited; thus, the response-response relationship has not yet been evaluated.

Time scale:
-
- The duration of spermatogenesis in humans is reported to be 74 days (Griswold, M.D, 2016). Consequently, effects on spermatogenesis may not manifest as observable impacts on fertility until perhaps 74 days after impacts on spermatogenesis began. This may vary depending on the stage(s) of spermatogenesis that are impacted by the stressor.
- The duration of the meiotic and spermiogenic phases in zebrafish is reported to be 6 days which means there could be a delay of at least 6 days before signs of impaired fertility and downstream effects may be detected (Leal et al., 2009).

Feedback loops:
Feedforward/feedback loops haven’t been evaluated yet. However, given that that oocyte fertilization and production of viable offspring are external to the male it seems unlikely there would feedback that impacts spermatogenesis.

Taxonomic applicability:
Taxonomic Applicability: Spermatogenesis is one of the most conserved biological processes from Drosophila to humans (Wu et al., 2016). As a result, animals who utilize sexual reproduction as their way to produce offspring are heavily reliant on spermatogenesis being effective and normal. There are studies on reproduction and spermatogenesis across a multitude of taxa.
Sex Applicability: Spermatogenesis is a male-specific process (Schulz et al., 2010, Tang et al., 2018, Wu et al., 2015 ). Thus, the present relationship is only relevant for males.
Life Stage Applicability: Spermatogenesis and reproduction are only relevant for sexually-mature adults.

References:
Boulanger, G., Cibois, M., Viet, J., Fostier, A., Deschamps, S., Pastezeur, S., Massart, C., Gschloessl, B., Gautier-Courteille, C., & Paillard, L. (2015). Hypogonadism Associated with Cyp19a1 (Aromatase) Posttranscriptional Upregulation in Celf1 Knockout Mice. Molecular and cellular biology, 35(18), 3244–3253. https://doi.org/10.1128/MCB.00074-15
Chen, J., Jiang, D., Tan, D., Fan, Z., Wei, Y., Li, M., & Wang, D. (2017). Heterozygous mutation of eEF1A1b resulted in spermatogenesis arrest and infertility in male tilapia, Oreochromis niloticus. Scientific reports, 7, 43733. https://doi.org/10.1038/srep43733
Chen, J., Xiao, Y., Gai, Z., Li, R., Zhu, Z., Bai, C., Tanguay, R. L., Xu, X., Huang, C., & Dong, Q. (2015). Reproductive toxicity of low level bisphenol A exposures in a two-generation zebrafish assay: Evidence of male-specific effects. Aquatic toxicology (Amsterdam, Netherlands), 169, 204–214. https://doi.org/10.1016/j.aquatox.2015.10.020
Chen, J., Xiao, Y., Gai, Z., Li, R., Zhu, Z., Bai, C., Tanguay, R. L., Xu, X., Huang, C., & Dong, Q. (2015). Reproductive toxicity of low level bisphenol A exposures in a two-generation zebrafish assay: Evidence of male-specific effects. Aquatic toxicology (Amsterdam, Netherlands), 169, 204–214. https://doi.org/10.1016/j.aquatox.2015.10.020
Corradetti, B., Stronati, A., Tosti, L., Manicardi, G., Carnevali, O., and Bizzaro, D. (2013). Bis-(2-ethylexhyl) phthalate impairs spermatogenesis in zebrafish (Danio rerio). Reprod Biol. 13(3):195-202.
Dai, X., Shu, Y., Lou, Q., Tian, Q., Zhai, G., Song, J., Lu, S., Yu, H., He, J., & Yin, Z. (2017). Tdrd12 Is Essential for Germ Cell Development and Maintenance in Zebrafish. International journal of molecular sciences, 18(6), 1127. https://doi.org/10.3390/ijms18061127
Griswold M. D. (2016). Spermatogenesis: The Commitment to Meiosis. Physiological reviews, 96(1), 1–17. https://doi.org/10.1152/physrev.00013.2015
Hill, R.L Jr and Janz, D.M. (2003). Developmental estrogenic exposure in zebrafish (Danio rerio): I. Effects on sex ratio breeding success. Aquat Toxicol. 63(4):417-429.
Jobling, S., Coey, S., Whitmore, J.G., Kime, D.E., Van Look, K.J.W., McAllister, B.G., Beresford, N., Henshaw, A.C., Brighty, G., Tyler, C.R., and Sumpter, J.P. (2002). Wild intersex roach (Rutilus rutilus) have reduced fertility. Biol Reprod. 67(2):515–524.
Kang, I.J., Yokota, H., Oshima, Y., Tsuruda, Y., Yamaguchi, T., Maeda, M., Imada, N., Tadokoro, H., and Honjo, T. (2002). Effect of 17β-estradiol on the reproduction of Japanese medaka (Oryzias latipes). Chemosphere 47(1): 71-80,
Leal, M. C., Cardoso, E. R., Nóbrega, R. H., Batlouni, S. R., Bogerd, J., França, L. R., & Schulz, R. W. (2009). Histological and stereological evaluation of zebrafish (Danio rerio) spermatogenesis with an emphasis on spermatogonial generations. Biology of reproduction, 81(1), 177–187. https://doi.org/10.1095/biolreprod.109.076299
Leal, M. C., Feitsma, H., Cuppen, E., França, L. R., & Schulz, R. W. (2008). Completion of meiosis in male zebrafish (Danio rerio) despite lack of DNA mismatch repair gene mlh1. Cell and tissue research, 332(1), 133–139. https://doi.org/10.1007/s00441-007-0550-z
Ma, Yan-Bo, Jia, Pan-Pan, Junaid, Muhammad, Yang, Li, Lu, Chun-Jiao, & Pei, De-Sheng. (2018). Reproductive effects linked to DNA methylation in male zebrafish chronically exposed to environmentally relevant concentrations of di-(2-ethylhexyl) phthalate. Environmental Pollution (1987), 237, 1050-1061.
Ma, Yan-Bo, Jia, Pan-Pan, Junaid, Muhammad, Yang, Li, Lu, Chun-Jiao, & Pei, De-Sheng. (2018). Reproductive effects linked to DNA methylation in male zebrafish chronically exposed to environmentally relevant concentrations of di-(2-ethylhexyl) phthalate. Environmental Pollution (1987), 237, 1050-1061.
Nash, J.P, Kime, D.E., Van der Ven, Leo T.M., Wester, P.W., Brion, F., Maack, G., Stahlschmidt-Allner, P., and Tyler, C.R., (2004). Long-term exposure to environmental concentrations of the pharmaceutical ethynylestradiol causes reproductive failure in fish. Environ Health Perspect 112(17):1725-1733.
Oakes, J. A., Li, N., Wistow, B., Griffin, A., Barnard, L., Storbeck, K. H., Cunliffe, V. T., & Krone, N. P. (2019). Ferredoxin 1b Deficiency Leads to Testis Disorganization, Impaired Spermatogenesis, and Feminization in Zebrafish. Endocrinology, 160(10), 2401–2416. https://doi.org/10.1210/en.2019-00068
Saito, K., Siegfried, K. R., Nüsslein-Volhard, C., & Sakai, N. (2011). Isolation and cytogenetic characterization of zebrafish meiotic prophase I mutants. Developmental dynamics : an official publication of the American Association of Anatomists, 240(7), 1779–1792. https://doi.org/10.1002/dvdy.22661
Saju, J. M., Hossain, M. S., Liew, W. C., Pradhan, A., Thevasagayam, N. M., Tan, L., Anand, A., Olsson, P. E., & Orbán, L. (2018). Heat Shock Factor 5 Is Essential for Spermatogenesis in Zebrafish. Cell reports, 25(12), 3252–3261.e4. https://doi.org/10.1016/j.celrep.2018.11.090
Schultz, I. R., Skillman, A., Nicolas, J. M., Cyr, D. G., & Nagler, J. J. (2003). Short-term exposure to 17 alpha-ethynylestradiol decreases the fertility of sexually maturing male rainbow trout (Oncorhynchus mykiss). Environmental toxicology and chemistry, 22(6), 1272–1280.
Schulz, R. W., de França, L. R., Lareyre, J. J., Le Gac, F., Chiarini-Garcia, H., Nobrega, R. H., & Miura, T. (2010). Spermatogenesis in fish. General and comparative endocrinology, 165(3), 390–411. https://doi.org/10.1016/j.ygcen.2009.02.013
Seki, M., Yokota, H., Matsubara, H., Tsuruda, Y., Maeda, M., Tadokoro, H. and Kobayashi, K. (2002). Effect of ethinylestradiol on the reproduction and induction of vitellogenin and testis-ova in medaka (Oryzias latipes). Environ. Toxicol. Chem. 21(8):1692-1698.
Tang, H., Chen, Y., Wang, L., Yin, Y., Li, G., Guo, Y., Liu, Y., Lin, H., Cheng, C., & Liu, X. (2018). Fertility impairment with defective spermatogenesis and steroidogenesis in male zebrafish lacking androgen receptor. Biology of reproduction, 98(2), 227–238. https://doi.org/10.1093/biolre/iox165
Tang, H., Chen, Y., Wang, L., Yin, Y., Li, G., Guo, Y., Liu, Y., Lin, H., Cheng, C., & Liu, X. (2018). Fertility impairment with defective spermatogenesis and steroidogenesis in male zebrafish lacking androgen receptor. Biology of reproduction, 98(2), 227–238. https://doi.org/10.1093/biolre/iox165
Uhrin, P., Dewerchin, M., Hilpert, M., Chrenek, P., Schöfer, C., Zechmeister-Machhart, M., Krönke, G., Vales, A., Carmeliet, P., Binder, B. R., & Geiger, M. (2000). Disruption of the protein C inhibitor gene results in impaired spermatogenesis and male infertility. The Journal of clinical investigation, 106(12), 1531–1539. https://doi.org/10.1172/JCI10768
Uren-Webster, Tamsyn M, Lewis, Ceri, Filby, Amy L, Paull, Gregory C, & Santos, Eduarda M. (2010). Mechanisms of toxicity of di(2-ethylhexyl) phthalate on the reproductive health of male zebrafish. Aquatic Toxicology, 99(3), 360-369.
Uren-Webster, Tamsyn M, Lewis, Ceri, Filby, Amy L, Paull, Gregory C, & Santos, Eduarda M. (2010). Mechanisms of toxicity of di(2-ethylhexyl) phthalate on the reproductive health of male zebrafish. Aquatic Toxicology, 99(3), 360-369.
Wang, H., Zhao, R., Guo, C., Jiang, S., Yang, J., Xu, Y., Liu, Y., Fan, L., Xiong, W., Ma, J., Peng, S., Zeng, Z., Zhou, Y., Li, X., Li, Z., Li, X., Schmitt, D. C., Tan, M., Li, G., & Zhou, M. (2016). Knockout of BRD7 results in impaired spermatogenesis and male infertility. Scientific reports, 6, 21776. https://doi.org/10.1038/srep21776
Wu, H., Sun, L., Wen, Y., Liu, Y., Yu, J., Mao, F., Wang, Y., Tong, C., Guo, X., Hu, Z., Sha, J., Liu, M., & Xia, L. (2016). Major spliceosome defects cause male infertility and are associated with nonobstructive azoospermia in humans. Proceedings of the National Academy of Sciences of the United States of America, 113(15), 4134–4139. https://doi.org/10.1073/pnas.1513682113
Xia, H., Zhong, C., Wu, X., Chen, J., Tao, B., Xia, X., Shi, M., Zhu, Z., Trudeau, V. L., & Hu, W. (2018). Mettl3 Mutation Disrupts Gamete Maturation and Reduces Fertility in Zebrafish. Genetics, 208(2), 729–743. https://doi.org/10.1534/genetics.117.300574
Xie, H., Kang, Y., Wang, S., Zheng, P., Chen, Z., Roy, S., & Zhao, C. (2020). E2f5 is a versatile transcriptional activator required for spermatogenesis and multiciliated cell differentiation in zebrafish. PLoS genetics, 16(3), e1008655. https://doi.org/10.1371/journal.pgen.1008655
Ye, Ting, Kang, Mei, Huang, Qiansheng, Fang, Chao, Chen, Yajie, Shen, Heqing, & Dong, Sijun. (2014). Exposure to DEHP and MEHP from hatching to adulthood causes reproductive dysfunction and endocrine disruption in marine medaka (Oryzias melastigma). Aquatic Toxicology, 146, 115-126